Fibronectin complex
Organism: Homo sapiens
Complex Portal accession: CPX-6232
Assembly: Homo-oligomer

Extracellular matrix (ECM) complex that binds cell surfaces and various compounds including collagen, fibrin, heparin, DNA, and actin. Involved in cell adhesion, cell motility, opsonization, wound healing, and maintenance of cell shape. Involved in osteoblast compaction through the fibronectin fibrillogenesis cell-mediated matrix assembly process, essential for osteoblast mineralization. Participates in the regulation of type I collagen deposition by osteoblasts. Anastellin (a splice form of fibronectin) binds fibronectin and induces fibril formation. This fibronectin polymer, named superfibronectin, exhibits enhanced adhesive properties. Both anastellin and superfibronectin inhibit tumor growth, angiogenesis and metastasis. Anastellin activates p38 MAPK and inhibits lysophospholipid signaling.

Properties: Different splice forms bind different members of the ECM.

Gene Ontology: zinc ion binding (GO:0008270); fibrinogen complex (GO:0005577); extracellular matrix structural constituent (GO:0005201); extracellular space (GO:0005615)

Components:
1. FN1 (Fibronectin, UniProt P02751)

Disease: Fibronectin glomerulopathy [MONDO:0007671]: a hereditary kidney disease characterized by proteinuria, type IV renal tubular acidosis, microscopic hematuria and hypertension that may lead to end-stage renal failure in the second to sixth decade of life.; Spondylometaphyseal dysplasia, 'corner fracture' type [MONDO:0008479]: a skeletal dysplasia associated with short stature, developmental coxa vara, progressive hip deformity, simulated 'corner fractures' of long tubular bones and vertebral body abnormalities (mostly oval vertebral bodies).
Reactome: R-HSA-2533921, R-HSA-3787959, R-HSA-266103
PDB structures: 3m7p
Evidence: physical interaction evidence used in manual assertion (ECO:0000353); intact:EBI-15860026
References: PMID 20541508, PMID 12524220, PMID 15292204